Platelet-activating factor acetylhydrolase IB complex, alpha1-alpha1 variant
Organism: Homo sapiens
Complex Portal accession: CPX-10326
Also called: 1-alkyl-2-acetylglycerophosphocholine esterase complex; PAF-AH(I) complex
Assembly: Heterotetramer

Catalyzes the hydrolysis of an acetyl ester at the sn-2 position of platelet-activating factor (PAF; 1-O-alkyl-2-acetyl-sn-glycero-3-phosphocholine) and its analogs and modulates the action of PAF. The exact substrate specificity of the enzyme is determined by the dimeric alpha subunits and is further modulated by the non-catalytic beta homodimer.

Properties: Each PAFAH1B1 homodimer binds symmetrically to both subunits of the catalytic dimer via the highly conserved top faces of the PAFAH1B1 beta propellers.

Gene Ontology: 1-alkyl-2-acetylglycerophosphocholine esterase complex (GO:0008247); 1-alkyl-2-acetylglycerophosphocholine esterase activity (GO:0003847); platelet activating factor catabolic process (GO:0062234); cytoplasm (GO:0005737)

Components:
1. PAFAH1B1 (Platelet-activating factor acetylhydrolase IB subunit beta, UniProt P43034), 2 copies
2. PAFAH1B3 (Platelet-activating factor acetylhydrolase IB subunit alpha1, UniProt Q15102), 2 copies

Disease: Lissencephaly due to LIS1 mutation is a cerebral malformation with epilepsy characterized predominantly by posterior isolated lissencephaly with developmental delay, intellectual disability and epilepsy that usually evolves from West syndrome to Lennox-Gastaut syndrome. Additional features include muscular hypotonia, acquired microcephaly, failure to thrive and poor control of airways leading to aspiration pneumonia [MONDO:0011830].; Subcortical band heterotopia, a developmental brain abnormality characterized by atypical migration of neurons during cortical development [MONDO:0020491].; Miller-Dieker lissencephaly syndrome, a rare syndrome caused by deletion of genetic material in the short arm of chromosome 17. It is characterized by an abnormally smooth brain with fewer folds and grooves. It results in intellectual disability, developmental delay, seizures, spasticity, hypotonia, and feeding difficulties. Affected individuals have distinctive facial features that include a prominent forehead, midface hypoplasia, small, upturned nose, low-set ears, small jaw, and thick upper lip [MONDO:0009532].
EC: 3.1.1.47
Rhea reactions: RHEA:17777, RHEA:41704, RHEA:40479
Reactome: R-HSA-8848137
hu.MAP: huMAP3_01909.1
Evidence: biological system reconstruction evidence based on inference from background scientific knowledge used in manual assertion (ECO:0005547)
References: PMID 10542206, PMID 36724953, PMID 15572112